isorhamnetin-3-O-neohesperidoside
organism not stated, Comparative Toxicogenomics Database, MeSH C469309

Effects on cell and tissue processes:
- isorhamnetin-3-O-neohesperidoside results in decreased urate biosynthetic process (PMID 20809543)
- isorhamnetin-3-O-neohesperidoside results in decreased xanthine catabolic process (PMID 20809543)
